A KEGG ortholog group

Reactions catalysed:
  S-Adenosyl-L-methionine + Phosphatidyl-N-dimethylethanolamine <=> S-Adenosyl-L-homocysteine + Phosphatidylcholine (R01320)
  S-Adenosyl-L-methionine + Phosphatidyl-N-methylethanolamine <=> S-Adenosyl-L-homocysteine + Phosphatidyl-N-dimethylethanolamine (R03424)

Pathways:
  Glycerophospholipid metabolism (map00564)
  Metabolic pathways (map01100)
  Biosynthesis of secondary metabolites (map01110)

Modules:
  Phosphatidylcholine (PC) biosynthesis, PE => PC (M00091)

Functional classification:
  Enzymes > 2. Transferases > 2.1  Transferring one-carbon groups > 2.1.1  Methyltransferases > 2.1.1.71  this ortholog

The ortholog described above: phosphatidyl-N-methylethanolamine N-methyltransferase
KEGG ortholog K00550
Symbol: PLMT
EC: 2.1.1.71

Genes in model organisms:
  Arabidopsis thaliana (thale cress): PLMT
  Oryza sativa japonica (Japanese rice): 4329961

Cross-references:
  GO: 0000773 0080101

References:
  Keogh MR et al. Functional characterization of phospholipid N-methyltransferases from Arabidopsis and soybean. J Biol Chem 284:15439-47 (2009) doi:10.1074/jbc.M109.005991
